Relations of Homo sapiens arsenic acid in Comparative Toxicogenomics Database, through Pathway Commons

arsenic acid is used to produce arsenite(3-).